Organism: Shigella boydii serotype 4 (strain Sb227)

Sub-pathway: D-glycerate from galactarate
Step 2 of 3: 5-keto-4-deoxy-D-glucarate aldolase, gene garL (SBO_2991), UniProt Q31WQ5, EC 4.1.2.20
  5-dehydro-4-deoxy-D-glucarate = 2-hydroxy-3-oxopropanoate + pyruvate [RHEA:27726]
  2-dehydro-3-deoxy-D-glucarate = 2-hydroxy-3-oxopropanoate + pyruvate [RHEA:10268]
  Cofactors: Mg(2+)
  Function: Catalyzes the reversible retro-aldol cleavage of both 5-keto-4-deoxy-D-glucarate and 2-keto-3-deoxy-D-glucarate to pyruvate and tartronic semialdehyde.
  Evidence for the pathway: by sequence model

Pathway: galactarate degradation (carbohydrate acid metabolism) in Shigella boydii serotype 4 (strain Sb227).
